One subsystem of Taffi2014 - Extension of metabolic reconstruction of Pseudomonas putida KT2440 with aerobic pathway of PCBs degradation (BioModels MODEL1407250000), a genome-scale metabolic model of Pseudomonas putida: 1 reaction and 2 genes.

1. NADPH Quinone Reductase (Ubiquinone-8), EC 1.6.99.6
   H+ + Nicotinamide adenine dinucleotide phosphate - reduced + Ubiquinone-8 => Nicotinamide adenine dinucleotide phosphate + Ubiquinol-8  (cytoplasm)
   Genes: (PP_3606) or (PP_0072)

Genes: PP_3606, PP_0072

Subsystem: others